Caption: A summary of the vitamin D metabolic pathway including enzymes and location of activity. The enzyme affected by IIH is highlighted by a red box. Red arrows indicate the expected changes in measurable vitamin D metabolites in IIH. Adapted from (A), Tebben et al. ().
Paper: Infantile hypercalcaemia type 1: a vitamin D-mediated, under-recognised cause of hypercalcaemia. Ryizan Nizar, et al. Endocrinol Diabetes Metab Case Rep. 2021;2021:21-0058. PMC8495722, F1
Pathway figure: Infantile hypercalcaemia type 1: a vitamin D-mediated, under-recognised cause of hypercalcaemia
